taurine degradation I

1 reaction in ModelSEED biochemistry, ordered through shared intermediates.

1. taurine:pyruvate aminotransferase (rxn03924): Pyruvate + Taurine <=> L-Alanine + Sulfoacetaldehyde. EC 2.6.1.77; dG'0 -0.1 +/- 0.5 kcal/mol (eQuilibrator)

Classes: Taurine Degradation; Nitrogen Compound Metabolism; Sulfur Compound Metabolism; Inorganic Nutrient Metabolism; Degradation/Utilization/Assimilation

Contained in: superpathway of taurine degradation